Causal activity model. Organism: Saccharomyces cerevisiae S288C.

1. phosphatidylinositol-4,5-bisphosphate phospholipase C activity, enabled by PLC1 [GO_REF:0000123, PMID 8395015]
   water + 1-phosphatidyl-1D-myo-inositol 4,5-bisphosphate => hydron + 1,2-diacyl-sn-glycerol + 1D-myo-inositol 1,4,5-trisphosphate(6-) [GO_REF:0000123]
   occurs in: cytosol [GO_REF:0000123]
   part of: phospholipid catabolic process [GO_REF:0000123]

2. D-type glycerophospholipase activity, enabled by SPO14 [GO_REF:0000123]
   water + phosphatidylcholine => choline + hydron + 1,2-diacyl-sn-glycerol 3-phosphate [GO_REF:0000123]
   occurs in: cytosol [GO_REF:0000123]
   part of: phospholipid catabolic process [GO_REF:0000123]

3. phosphatidylcholine phospholipase C activity, enabled by ISC1 [GO_REF:0000123]
   water + phosphatidylcholine => hydron + 1,2-diacyl-sn-glycerol + choline phosphate(1-) [GO_REF:0000123]
   occurs in: cytosol [GO_REF:0000123]
   part of: phospholipid catabolic process [GO_REF:0000123]

Gene products: ISC1, PLC1, SPO14

Model: phospholipids degradation